EC 4.3.2.1: argininosuccinate lyase (BRENDA) (part 3 of 3)
Reaction: 2-(Nomega-L-arginino)succinate = fumarate + L-arginine

Hu, L.; Pandey, A.V.; Balmer, C.; Eggimann, S.; Ruefenacht, V.; Nuoffer, J.M.; Haeberle, J. Unstable argininosuccinate lyase in variant forms of the urea cycle disorder argininosuccinic aciduria (2015), J. Inherit. Metab. Dis., 38, 815-827 .
Organisms: Homo sapiens
Protein: ASL (P04424)
Natural substrates and products: 2-(Nomega-L-arginino)succinate -> fumarate + L-arginine (as part of the urea cycle, the enzyme is essential for ammonia detoxification and L-arginine synthesis)
Substrates and products: 2-(Nomega-L-arginino)succinate -> fumarate + L-arginine
KM: 0.18 mM for 2-(Nomega-L-arginino)succinate (pH 7.5, 37°C, mutant enzyme R95C); 0.25 mM for 2-(Nomega-L-arginino)succinate (pH 7.5, 37°C, mutant enzyme R379C); 0.44 mM for 2-(Nomega-L-arginino)succinate (pH 7.5, 37°C, wild-type enzyme); 0.44 mM for 2-(Nomega-L-arginino)succinate (pH 7.5, 37°C, mutant enzyme V178M); 0.46 mM for 2-(Nomega-L-arginino)succinate (pH 7.5, 37°C, mutant enzyme I100T); 0.49 mM for 2-(Nomega-L-arginino)succinate (pH 7.5, 37°C, mutant enzyme E189G); 0.53 mM for 2-(Nomega-L-arginino)succinate (pH 7.5, 37°C, mutant enzyme V335L)
Function: malfunction (argininosuccinate lyase deficiency (ASLD) is a rare autosomal-recessive urea cycle defect caused by mutations in the ASL gene encoding argininosuccinate lyase. ASLD has a broad clinical spectrum ranging from life-threatening severe neonatal to asymptomatic forms. Different levels of residual ASL activity probably contribute to the phenotypic variability. All ASL mutations that are identified in patients with late onset or mild clinical and biochemical courses by ASL expression in human embryonic kidney are investigated); metabolism (as part of the urea cycle, the enzyme is essential for ammonia detoxification and L-arginine synthesis); physiological function (as part of the urea cycle, the enzyme is essential for ammonia detoxification and L-arginine synthesis)
Variants: E189G (the mutant enzyme decreased enzyme efficiency (78% of wild-type), no significant decrease in Km-value, displays thermal instability); I100T (the mutant enzyme decreased enzyme efficiency (61% of wild-type), no significant decrease in Km-value, displays thermal instability); R379C (no significant decrease in Km-value, displays thermal instability); R95C (the mutant enzyme decreased enzyme efficiency (32% of wild-type), no significant decrease in Km-value, displays thermal instability); V178M (no significant reduced Km-value, displays thermal instability); V335L (the mutant enzyme decreased enzyme efficiency (48% of wild-type), no significant decrease in Km-value, displays thermal instability)
Thermal stability: 42.4 °C (Tm-value: mutant enzyme V335L); 46.5 °C (Tm-value: mutant enzyme R95C); 48 °C (Tm-value: mutant enzyme R379C); 48.1 °C (Tm-value: mutant enzyme E189G); 48.5 °C (Tm-value: mutant enzyme I100T); 49.9 °C (Tm-value: mutant enzyme V178M); 52.7 °C (Tm-value: wild-type enzyme)
Cloning: expression of ASL constructs in human embryonic kidney 293T cells
Names used: ASL

Huang, H.L.; Chen, W.C.; Hsu, H.P.; Cho, C.Y.; Hung, Y.H.; Wang, C.Y.; Lai, M.D. Argininosuccinate lyase is a potential therapeutic target in breast cancer (2015), Oncol. Rep., 34, 3131-3139 .
Organisms: Homo sapiens
Protein: ASL (P04424)
Source tissue: breast cancer cell (the enzynme is overexpressed in breast cancer)
Application: drug development (argininosuccinate lyase (ASL) is overexpressed in breast cancer and downregulation of argininosuccinate lyase decreases tumor growth by inhibiting cyclin A2 and NO. Administration of ASL shRNA may be a treatment to prevent cancer cell proliferation and induce cancer cell death); medicine (argininosuccinate lyase (ASL) is overexpressed in breast cancer and downregulation of argininosuccinate lyase decreases tumor growth by inhibiting cyclin A2 and NO. Administration of ASL shRNA may be a treatment to prevent cancer cell proliferation and induce cancer cell death); pharmacology (argininosuccinate lyase (ASL) is overexpressed in breast cancer and downregulation of argininosuccinate lyase decreases tumor growth by inhibiting cyclin A2 and NO. Administration of ASL shRNA may be a treatment to prevent cancer cell proliferation and induce cancer cell death)
Names used: ASL

Hung, Y.H.; Huang, H.L.; Chen, W.C.; Yen, M.C.; Cho, C.Y.; Weng, T.Y.; Wang, C.Y.; Chen, Y.L.; Chen, L.T.; Lai, M.D. Argininosuccinate lyase interacts with cyclin A2 in cytoplasm and modulates growth of liver tumor cells (2017), Oncol. Rep., 37, 969-978 .
Organisms: Homo sapiens
Protein: ASL (P04424)
Function: physiological function (the arginine metabolic enzyme argininosuccinate lyase (ASL) promotes hepatocellular carcinoma formation in part via maintenance of cyclin A2 protein expression. Argininosuccinate lyase interacts with cyclin A2 in the cytoplasm and may promote phepatocellular carcinoma formation through this non-enzymatic function. Overexpression of ASL may be a contributing factor in drug resistance for arginine deprivation therapy)
Names used: ASL

Chen, X.; Chen, J.; Zhang, W.; Wang, H.; Liu, X.; Zhou, W.; Yang, H.; Rao, Z. Crystal structure and biochemical study on argininosuccinate lyase from Mycobacterium tuberculosis (2019), Biochem. Biophys. Res. Commun., 510, 116-121.
Organisms: Mycobacterium tuberculosis, Mycobacterium tuberculosis H37Rv
Protein: argH (P9WPY7) [Mycobacterium tuberculosis, Mycobacterium tuberculosis H37Rv]
Natural substrates and products: 2-(Nomega-L-arginino)succinate <=> fumarate + L-arginine [Mycobacterium tuberculosis, Mycobacterium tuberculosis H37Rv]
KM: 1.55 mM for 2-(Nomega-L-arginino)succinate (wild type enzyme, at pH 7.5 and 25°C) [Mycobacterium tuberculosis]
kcat: 9.39 s-1 for 2-(Nomega-L-arginino)succinate (wild type enzyme, at pH 7.5 and 25°C) [Mycobacterium tuberculosis]
kcat/KM: 6.06 mM-1 s-1 for 2-(Nomega-L-arginino)succinate (wild type enzyme, at pH 7.5 and 25°C) [Mycobacterium tuberculosis]
Function: physiological function (the enzyme is essential for growth of Mycobacterium tuberculosis) [Mycobacterium tuberculosis]
Variants: H161A (inactive) [Mycobacterium tuberculosis]; K159A (the mutant is nearly inactive) [Mycobacterium tuberculosis]; K159Y (the activity of mutant K159Y is higher than that of K159A, but lower than the wild type) [Mycobacterium tuberculosis]; N115A (inactive) [Mycobacterium tuberculosis]; S164R (the mutant is nearly inactive) [Mycobacterium tuberculosis]; S282A (inactive) [Mycobacterium tuberculosis]
Subunits: homotetramer (x-ray crystallography) [Mycobacterium tuberculosis]
Crystal structure: vapor diffusion method, apoenzyme: 8% (v/v) tacsimate, 28% (w/v) polyethylene glycol 3350. Enzyme bound to SO4: 0.2 M ammonium tartrate dibasic, pH 7.0, and 20% (w/v) PEG 3350 [Mycobacterium tuberculosis]
Cloning: expressed in Escherichia coli Rosetta cells [Mycobacterium tuberculosis]
Purification: Ni-NTA column chromatography HiTrap Q column chromatography, and Superdex G200 gel filtration [Mycobacterium tuberculosis]
Names used: ASL [Mycobacterium tuberculosis]; Rv1659 [Mycobacterium tuberculosis]

Paul, A.; Mishra, A.; Surolia, A.; Vijayan, M. Structural studies on M. tuberculosis argininosuccinate lyase and its liganded complex Insights into catalytic mechanism (2019), IUBMB Life, 71, 643-652.
Organisms: Mycobacterium tuberculosis, Mycobacterium tuberculosis H37Rv
Protein: argH (P9WPY7) [Mycobacterium tuberculosis, Mycobacterium tuberculosis H37Rv]
Natural substrates and products: 2-(Nomega-L-arginino)succinate <=> fumarate + L-arginine [Mycobacterium tuberculosis, Mycobacterium tuberculosis H37Rv]
Subunits: homotetramer (x-ray crystallography) [Mycobacterium tuberculosis]
Crystal structure: microbatch under oil method, apoenzyme using 100 mM Bis-Tris pH 5.5, 25% (w/v) polyethylene glycol 3350, enzyme bound to substrate using 2.1 M DL-malic acid pH 7.0 and 10% (v/v) ethylene glycol [Mycobacterium tuberculosis]
Cloning: expressed in Escherichia coli BL21(DE3) cells [Mycobacterium tuberculosis]
Purification: Ni-NTA column chromatography [Mycobacterium tuberculosis]
Names used: ASL [Mycobacterium tuberculosis]